ZNRF1 (zinc and ring finger 1)
Signalling relations curated in SPIKE. Organism: Homo sapiens.

Interacts with: UBE2E3 (Y2H) [PMID 19549727]; UBE2V1 (Y2H) [PMID 19549727]; UBE2D1 (Y2H) [PMID 19549727]; UBE2V2 (Y2H) [PMID 19549727]; UBE2D3 (Y2H) [PMID 19549727]; ZMYND10 (Y2H) [PMID 19549727]; UBE2D2 (Y2H) [PMID 19549727]; UBE2E1 (Y2H) [PMID 19549727]; CDC34 [PMID 19549727]; UBE2L6 (Y2H) [PMID 19549727]; UBE2D4 (Y2H) [PMID 19549727]